Organism: Halobacterium salinarum (strain ATCC 29341 / DSM 671 / R1)

Sub-pathway: L-seryl-tRNA(Sec) from L-serine and tRNA(Sec)
Step 1 of 1: Serine--tRNA ligase, gene serS (OE_3893F), UniProt B0R6Z8, EC 6.1.1.11
  tRNA(Ser) + L-serine + ATP = L-seryl-tRNA(Ser) + AMP + diphosphate + H(+) [RHEA:12292]
  tRNA(Sec) + L-serine + ATP = L-seryl-tRNA(Sec) + AMP + diphosphate + H(+) [RHEA:42580]
  Location: Cytoplasm
  Function: Catalyzes the attachment of serine to tRNA(Ser). Is also able to aminoacylate tRNA(Sec) with serine, to form the misacylated tRNA L-seryl-tRNA(Sec), which will be further converted into selenocysteinyl-tRNA(Sec).
  Evidence for the pathway: by sequence model

Pathway: selenocysteinyl-tRNA(Sec) biosynthesis (aminoacyl-trna biosynthesis) in Halobacterium salinarum (strain ATCC 29341 / DSM 671 / R1).
